Reaction: (2E,6E)-farnesyl-diphosphate diphosphate-lyase (cyclizing, gamma-curcumene-forming)
KEGG reaction R09894

## Equation
trans,trans-Farnesyl diphosphate <=> gamma-Curcumene + Diphosphate

## Compounds
* Diphosphate (C00013, H4P2O7)
* trans,trans-Farnesyl diphosphate (C00448, C15H28O7P2)
* gamma-Curcumene (C20179, C15H24)

## Substrate-product pairs
* trans,trans-Farnesyl diphosphate / gamma-Curcumene (RC02786)

## Enzymes
* gamma-curcumene synthase (EC 4.2.3.94)

## Cross-references
* RHEA: 32034
